Curated chemical-gene interactions, Comparative Toxicogenomics Database
Organism: Cavia porcellus

The compound results in increased expression of protein:
- FCGR2B (PMID 10075867)

Compound: Pergolide (MeSH D010479)
